EC 2.1.1.B125: 16S rRNA (guanine1145-2'-O)-methyltransferase (BRENDA)
Synonyms: MRM1

Protein:
- MRM1 (Q6IN84); Homo sapiens [Lee 2014]

Natural substrates and products:
- guanine1145 in 16S rRNA + S-adenosyl-L-methionine -> 2'-O-methylguanine1145 in 16S rRNA + S-adenosyl-L-homocysteine; Homo sapiens [Lee 2014]

Function:
- physiological function (knockdown of MRM1 significantly increases accessibility of 16 S rRNA to DNAzyme cleavage at residue G1145); Homo sapiens [Lee 2014]

Localisation:
- mitochondrion; Homo sapiens [Lee 2014]

Source tissue:
- HEK-293 cell; Homo sapiens [Lee 2014]
- HeLa cell; Homo sapiens [Lee 2014]

Names used:
- MRM1; Homo sapiens [Lee 2014]

References:
[Lee 2014] Lee, K.W.; Bogenhagen, D.F. Assignment of 2'-O-methyltransferases to modification sites on the mammalian mitochondrial large subunit 16 S ribosomal RNA (rRNA) (2014), J. Biol. Chem., 289, 24936-24942 .